A KEGG ortholog group

Functional classification:
* KEGG Orthology (KO) > Brite Hierarchies > Protein families: genetic information processing > Transcription factors
* Transcription factors > Prokaryotic type > Helix-turn-helix > GntR family

The ortholog described above: GntR family transcriptional regulator, regulator of glucomannan utilization
KEGG ortholog K03492
Symbol: gmuR

Genes in model organisms:
* Bacillus subtilis subsp. subtilis 168: gmuR

Cross-references:
* COG: COG2188

References:
* Sadaie Y et al. Glucomannan utilization operon of Bacillus subtilis. FEMS Microbiol Lett 279:103-9 (2008) doi:10.1111/j.1574-6968.2007.01018.x
